Organism: Homo sapiens

Regulation collected from pathway and interaction resources:
- E2F1 (Transcription factor E2F1) induces transcription of [this gene product] [TransmiR; PMID 20046097, 21857159]
- CDK1 (Cyclin-dependent kinase 1) regulates transcription of [this gene product] [TransmiR; PMID 20046097]
- RB1 (Retinoblastoma-associated protein) regulates transcription of [this gene product] [TransmiR; PMID 20046097]

Target: hsa-miR-449b-3p
Identifier: MIMAT0009203